# PTPN14
Organism: Homo sapiens
Protein name: Tyrosine-protein phosphatase non-receptor type 14

Ligands in cell-cell communication lists:
INHBE (Inhibin beta E chain): listed by Qiao 2014
RABEP1 (Rab GTPase-binding effector protein 1): listed by Qiao 2014